Organism: Mus musculus
Source: PhosphoSitePlus regulatory sites

Modified sites with a known effect (10):
- S160 phosphorylation: LLRERKSsAPSHSSQ | function: molecular association, regulation; phosphorylation | process: cell motility, inhibited; signaling pathway regulation | protein binding: SHP-2 (disrupted) | note: inhibits ERK1/2 phosphorylation, modulates Ras/MAPK signaling pathway | PMID 23401857
- S211 phosphorylation: TENARSAsFSQGTRQ | function: molecular association, regulation; phosphorylation | process: cell motility, inhibited; signaling pathway regulation | protein binding: SHP-2 (disrupted) | note: inhibits ERK1/2 phosphorylation, modulates Ras/MAPK signaling pathway; enhances insulin-induced Akt signaling;  suppresses EGF-induced Akt signaling | PMID 23401857; 26060331
- T388 phosphorylation: ATIPRRNtLPAMDNS | process: signaling pathway regulation | note: enhances insulin-induced Akt signaling;  suppresses EGF-induced Akt signaling | PMID 26060331
- S469 phosphorylation: QSVYIPMsPGPHHFD | function: molecular association, regulation | protein binding: PIK3R1 (disrupted) | PMID 28096188
- S591 phosphorylation: PVPSGTNsPAPKKST | function: molecular association, regulation | protein binding: PIK3R1 (disrupted) | PMID 28096188
- Y603 phosphorylation: KSTGSVDyLALDFQP | function: molecular association, regulation | process: cell differentiation, altered; cell growth, altered | protein binding: SHP-2 (induced) | PMID 11287610
- S612 phosphorylation: ALDFQPGsPSPHRKP | function: molecular association, regulation | protein binding: PIK3R1 (disrupted) | PMID 28096188
- S614 phosphorylation: DFQPGSPsPHRKPST | function: molecular association, regulation | protein binding: PIK3R1 (disrupted) | PMID 28096188
- S620 phosphorylation: PSPHRKPsTSSVTSD | function: molecular association, regulation; phosphorylation | process: cell motility, inhibited; signaling pathway regulation | protein binding: SHP-2 (disrupted) | note: inhibits ERK1/2 phosphorylation, modulates Ras/MAPK signaling pathway | PMID 23401857
- Y632 phosphorylation: TSDEKVDyVQVDKEK | function: molecular association, regulation | process: cell differentiation, altered; cell growth, altered | protein binding: SHP-2 (induced) | PMID 11287610

Protein: Gab2 (growth factor receptor bound protein 2-associated protein 2)
Protein type: Adaptor/scaffold
UniProt: Q9Z1S8
